# (R)-2-hydroxyglutarate---pyruvate transhydrogenase
KEGG ortholog K21618
Symbol: DLD3
EC: 1.1.99.40

## Reactions catalysed
  Pyruvate + (R)-2-Hydroxyglutarate <=> (R)-Lactate + 2-Oxoglutarate (R11593)

## Pathways
  Pyruvate metabolism (map00620)
  Metabolic pathways (map01100)

## Functional classification
  Enzymes > 1. Oxidoreductases > 1.1  Acting on the CH-OH group of donors > 1.1.99  With unknown physiological acceptors > 1.1.99.40  (R)-2-hydroxyglutarate---pyruvate transhydrogenase

## Genes in model organisms
  Saccharomyces cerevisiae (budding yeast): DLD2, DLD3
  Schizosaccharomyces pombe (fission yeast): dld2

## Cross-references
  COG: COG0277

## References
  Becker-Kettern J et al. Saccharomyces cerevisiae Forms D-2-Hydroxyglutarate and Couples Its Degradation to D-Lactate Formation via a Cytosolic Transhydrogenase. J Biol Chem 291:6036-58 (2016) doi:10.1074/jbc.M115.704494
